ModelSEED model template for mycobacteria. Each reaction is followed by the functional roles that bring it into a model.

O2 + 2 p-hydroxyphenylpyruvate <=> 2 CO2 + 2 4-Hydroxyphenylacetate (rxn00033; conditional)
ATP + CoA + 4-Hydroxyphenylacetate <=> PPi + AMP + 4-Hydroxyphenylacetyl-CoA (rxn01946; conditional)
L-Glutamate + 4-Hydroxyphenylacetyl-CoA <=> CoA + H+ + p-Hydroxyphenylacetylglutamate (rxn03267; conditional)
H2O + O2 + Arterenol <=> NH3 + H2O2 + 3,4-Dihydroxymandelaldehyde (rxn01836; conditional)
H2O + NAD + 3,4-Dihydroxymandelaldehyde <=> NADH + 2 H+ + Dihydroxymandelic acid (rxn03335; conditional)
S-Adenosyl-L-methionine + Dihydroxymandelic acid <=> S-Adenosyl-homocysteine + H+ + Vanillylmandelic acid (rxn03339; conditional)
S-Adenosyl-L-methionine + Arterenol <=> S-Adenosyl-homocysteine + H+ + L-Adrenaline (rxn01837; conditional)
H2O + O2 + L-Adrenaline <=> H2O2 + Methanamine + 3,4-Dihydroxymandelaldehyde (rxn02087; conditional)
H2O + NADP + 3,4-Dihydroxymandelaldehyde <=> NADPH + 2 H+ + Dihydroxymandelic acid (rxn03336; conditional)
S-Adenosyl-L-methionine + Arterenol <=> S-Adenosyl-homocysteine + H+ + L-Normetanephrine (rxn01838; conditional)
H2O + O2 + L-Normetanephrine <=> NH3 + H2O2 + 3-Methoxy-4-hydroxyphenylglycolaldehyde (rxn03345; conditional)
H2O + NAD + 3-Methoxy-4-hydroxyphenylglycolaldehyde <=> NADH + 2 H+ + Vanillylmandelic acid (rxn03343; conditional)
H2O + NAD + Gentisate aldehyde <=> NADH + 2 H+ + Gentisate (rxn01918; conditional)
H+ + Gentisate <=> CO2 + Quinol (rxn01803; conditional)
H2O2 + H+ + Gentisate <=> H2O + O2 + Gentisate aldehyde (rxn01920; conditional)
  requires: aldehyde oxidase (EC 1.2.3.1)
O2 + Gentisate <=> H+ + Maleylpyruvate (rxn01919; conditional)
  requires: gentisate 1,2-dioxygenase (EC 1.13.11.4)
Maleylpyruvate <=> 3-Fumarylpyruvate (rxn02728; conditional)
H2O + 3-Fumarylpyruvate <=> Pyruvate + H+ + Fumarate (rxn00801; conditional)
2,4-Dihydroxyhept-2-enedioate => Pyruvate + 4-Oxobutanoate (rxn01203; conditional)
  requires: 2,4-dihydroxyhept-2-ene-1,7-dioic acid aldolase (EC 4.1.2.-)
2,4-Dihydroxyhept-2-enedioate => H2O + 2-Oxohept-3-enedioate (rxn02883; conditional)
  requires: 2-oxo-hepta-3-ene-1,7-dioic acid hydratase (EC 4.2.-.-)
H2O + 2-Hydroxyhepta-2,4-dienedioate <=> 2,4-Dihydroxyhept-2-enedioate (rxn04706; conditional)
4-Maleylacetoacetate <=> Fumarylacetoacetate (rxn02276; conditional)
H+ + Fumarate + Acetoacetate <=> H2O + Fumarylacetoacetate (rxn00993; conditional)
H2O2 + 2 L-Diiodotyrosine <=> 2 H2O + T4 + Dehydroalanine (rxn02295; conditional)
  requires: iodide peroxidase (EC 1.11.1.8)
NADP + HPL <=> NADPH + H+ + p-hydroxyphenylpyruvate (rxn02394; conditional)
  requires: (R)-4-hydroxyphenyllactate dehydrogenase (EC 1.1.1.222) OR hydroxyphenylpyruvate reductase (EC 1.1.1.237)
H+ + p-hydroxyphenylpyruvate <=> CO2 + 4-Hydroxyphenylacetaldehyde (rxn02396; conditional)
H2O + NAD + 4-Hydroxyphenylacetaldehyde => NADH + 2 H+ + 4-Hydroxyphenylacetate (rxn01943; conditional)
  requires: 4-hydroxyphenylacetaldehyde dehydrogenase (EC 1.2.1.53)
p-hydroxyphenylpyruvate <=> 4-Hydroxy-enol-phenylpyruvate (rxn02397; conditional)
  requires: phenylpyruvate tautomerase (EC 5.3.2.1)
S-Adenosyl-L-methionine + N-Methyltyramine <=> S-Adenosyl-homocysteine + H+ + Hordenine (rxn02771; conditional)
2-Hydroxyhepta-2,4-dienedioate => 2-Oxohept-3-enedioate (rxn02885; conditional)
  requires: 2-hydroxyhepta-2,4-diene-1,7-dioate isomerase (EC 5.3.3.-)
NAD + Tyrosol <=> NADH + H+ + 4-Hydroxyphenylacetaldehyde (rxn02996; conditional)
  requires: aryl-alcohol dehydrogenase (EC 1.1.1.90)
H2O + NADP + 4-Hydroxyphenylacetaldehyde <=> NADPH + 2 H+ + 4-Hydroxyphenylacetate (rxn01944; conditional)
H2O + NAD + 5-Carboxymethyl-2-hydroxymuconic semialdehyde => NADH + 2 H+ + 5-Carboxymethyl-2-hydroxymuconate (rxn03055; conditional)
  requires: 5-carboxymethyl-2-hydroxymuconate semialdehyde dehydrogenase (EC 1.2.1.60) OR 2-hydroxy-4-carboxymuconate semialdehyde hemiacetal dehydrogenase (EC 1.1.1.312)
5-Carboxymethyl-2-hydroxymuconate <=> 5-Carboxy-2-oxohept-3-enedioate (rxn03040; conditional)
  requires: 5-carboxymethyl-2-hydroxymuconate delta-isomerase (EC 5.3.3.10)
H+ + 5-Carboxy-2-oxohept-3-enedioate => CO2 + 2-Hydroxyhepta-2,4-dienedioate (rxn03041; conditional)
  requires: 5-carboxymethyl-2-oxo-hex-3- ene-1,7-dioate decarboxylase (EC 4.1.1.68)
H2O + NADP + 5-Carboxymethyl-2-hydroxymuconic semialdehyde <=> NADPH + 2 H+ + 5-Carboxymethyl-2-hydroxymuconate (rxn03056; conditional)
  requires: 2-hydroxy-4-carboxymuconate semialdehyde hemiacetal dehydrogenase (EC 1.1.1.312)
NAD + 4-(L-Alanin-3-yl)-2-hydroxy-cis,cis-muconate 6-semialdehyde <=> NADH + H+ + Stizolobate (rxn03153; conditional)
  requires: stizolobate synthase (EC 1.13.11.29)
NADPH + H+ + Stizolobate <=> NADP + 4-(L-Alanin-3-yl)-2-hydroxy-cis,cis-muconate 6-semialdehyde (rxn03154; conditional)
  requires: stizolobate synthase (EC 1.13.11.29)
NAD + 5-(L-Alanin-3-yl)-2-hydroxy-cis,cis-muconate 6-semialdehyde <=> NADH + H+ + Stizolobinate (rxn03155; conditional)
  requires: stizolobinate synthase (EC 1.13.11.30)
NADPH + H+ + Stizolobinate <=> NADP + 5-(L-Alanin-3-yl)-2-hydroxy-cis,cis-muconate 6-semialdehyde (rxn03156; conditional)
  requires: stizolobinate synthase (EC 1.13.11.30)
NAD + 3,4-Dihydroxyphenylethyleneglycol <=> NADH + H+ + 3,4-Dihydroxymandelaldehyde (rxn03333; conditional)
  requires: alcohol dehydrogenase (EC 1.1.1.1)
S-Adenosyl-L-methionine + 3,4-Dihydroxyphenylethyleneglycol <=> S-Adenosyl-homocysteine + H+ + 3-Methoxy-4-hydroxyphenylethyleneglycol (rxn03334; conditional)
O2 + 2 DHI <=> 2 H2O + 2 Indole-5,6-quinone (rxn03337; conditional)
  requires: monophenol monooxygenase (EC 1.14.18.1)
O2 + Indole-5,6-quinone <=> H2O + Eumelanin (rxn15499; gapfilling)
H2O + O2 + 3-Methoxytyramine <=> NH3 + H2O2 + 3-Methoxy-4-hydroxyphenylacetaldehyde (rxn03342; conditional)
H+ + L-Diiodotyrosine + HI <=> I2 + 3-Iodo-L-tyrosine (rxn06542; conditional)
  requires: iodide peroxidase (EC 1.11.1.8)
H2O2 + L-Diiodotyrosine + 3-Iodo-L-tyrosine <=> 2 H2O + Dehydroalanine + T3 (rxn02779; conditional)
  requires: iodide peroxidase (EC 1.11.1.8)
UDP-glucose + Tyrosol <=> UDP + H+ + Salidroside (rxn11646; conditional)
5,6-Indolequinone-2-carboxylic acid <=> Eumelanin (rxn15631; gapfilling)
Dihydrocaffeic acid => 3-(3,4-Dihydroxyphenyl)lactate (rxn15818; gapfilling)
NAD + 3-(3,4-Dihydroxyphenyl)lactate <=> NADH + H+ + 3-(3,4-Dihydroxyphenyl)pyruvate (rxn02419; conditional)
  requires: hydroxyphenylpyruvate reductase (EC 1.1.1.237)
H2O + L-Tyrosine <=> NH3 + Pyruvate + Phenol (rxn00521; conditional)
  requires: tyrosine phenol-lyase (EC 4.1.99.2)
H+ + L-Tyrosine => CO2 + Tyramine (rxn00529; conditional)
  requires: Aromatic-L-amino-acid decarboxylase (EC 4.1.1.28)
H2O + O2 + Tyramine => NH3 + H2O2 + 4-Hydroxyphenylacetaldehyde (rxn01715; conditional)
  requires: Monoamine oxidase (1.4.3.4) OR monoamine oxidase (EC 1.4.3.4)
L-Tyrosine <=> beta-Tyrosine (rxn00531; conditional)
S-Adenosyl-L-methionine + Tyramine <=> S-Adenosyl-homocysteine + H+ + N-Methyltyramine (rxn01717; conditional)
S-Adenosyl-L-methionine + L-Adrenaline <=> S-Adenosyl-homocysteine + H+ + L-Metanephrine (rxn02088; conditional)
H2O + O2 + L-Metanephrine <=> H2O2 + Methanamine + 3-Methoxy-4-hydroxyphenylglycolaldehyde (rxn03346; conditional)
H2O + NADP + 3-Methoxy-4-hydroxyphenylglycolaldehyde <=> NADPH + 2 H+ + Vanillylmandelic acid (rxn03344; conditional)
Glycine + 4-Hydroxyphenylacetyl-CoA <=> CoA + H+ + p-Hydroxyphenylacetylglycine (rxn03268; conditional)
H+ + 3-Iodo-L-tyrosine + HI <=> L-Tyrosine + I2 (rxn06409; conditional)
  requires: iodide peroxidase (EC 1.11.1.8)

These steps belong to the pathway Tyrosine metabolism.